Interleukin-7 signaling

Organism: Homo sapiens
Source: Reactome R-HSA-1266695; GO: interleukin-7-mediated signaling pathway (GO:0038111)

Interleukin-7 (IL7) is produced primarily by T zone fibroblastic reticular cells found in lymphoid organs, and also expressed by non-hematopoietic stromal cells present in other tissues including the skin, intestine and liver. It is an essential survival factor for lymphocytes, playing a key anti-apoptotic role in T-cell development, as well as mediating peripheral T-cell maintenance and proliferation. This dual function is reflected in a dose-response relationship that distinguishes the survival function from the proliferative activity; low doses of IL7 (<1 ng/ml) sustain only survival, higher doses (>1 ng/ml) promote survival and cell cycling (Kittipatarin et al. 2006, Swainson et al. 2007).
The IL7 receptor is a heterodimeric complex of the the common cytokine-receptor gamma chain (IL2RG, CD132, or Gc) and the IL7-receptor alpha chain (IL7R, IL7RA, CD127). Both chains are members of the type 1 cytokine family. Neither chain is unique to the IL7 receptor as IL7R is utilized by the receptor for thymic stromal lymphopoietin (TSLP) while IL2RG is shared with the receptors for IL2, IL4, IL9, IL15 and IL21. IL2RG consists of a single transmembrane region and a 240aa extracellular region that includes a fibronectin type III (FNIII) domain thought to be involved in receptor complex formation. It is expressed on most lymphocyte populations. Null mutations of IL2RG in humans cause X-linked severe combined immunodeficiency (X-SCID), which has a phenotype of severely reduced T-cell and natural killer (NK) cell populations, but normal numbers of B cells. In addition to reduced T- and NK-cell numbers, Il2rg knockout mice also have dramatically reduced B-cell populations suggesting that Il2rg is more critical for B-cell development in mice than in humans. Patients with severe combined immunodeficiency (SCID) phenotype due to IL7R mutations (see Puel & Leonard 2000), or a partial deficiency of IL7R (Roifman et al. 2000) have markedly reduced circulating T cells, but normal levels of peripheral blood B cells and NK cells, similar to the phenotype of IL2RG mutations, highlighting a requirement for IL7 in T cell lymphopoiesis. It has been suggested that IL7 is essential for murine, but not human B cell development, but recent studies indicate that IL7 is essential for human B cell production from adult bone marrow and that IL7-induced expansion of the progenitor B cell compartment is increasingly critical for human B cell production during later stages of development (Parrish et al. 2009).
IL7 has been shown to induce rapid and dose-dependent tyrosine phosphorylation of JAKs 1 and 3, and concomitantly tyrosine phosphorylation and DNA-binding activity of STAT5a/b (Foxwell et al. 1995). IL7R was shown to directly induce the activation of JAKs and STATs by van der Plas et al. (1996). Jak1 and Jak3 knockout mice displayed severely impaired thymic development, further supporting their importance in IL7 signaling (Rodig et al. 1998, Nosaka et al. 1995).
The role of STAT5 in IL7 signaling has been studied largely in mouse models. Tyr449 in the cytoplasmic domain of IL7RA is required for T-cell development in vivo and activation of JAK/STAT5 and PI3k/Akt pathways (Jiang et al. 2004, Pallard et al. 1999). T-cells from an IL7R Y449F knock-in mouse did not activate STAT5 (Osbourne et al. 2007), indicating that IL7 regulates STAT5 activity via this key tyrosine residue. STAT5 seems to enhance proliferation of multiple cell lineages in mouse models but it remains unclear whether STAT5 is required solely for survival signaling or also for the induction of proliferative activity (Kittipatarin & Khaled, 2007).
The model for IL7 receptor signaling is believed to resemble that of other Gc family cytokines, based on detailed studies of the IL2 receptor, where IL2RB binds constitutively to JAK1 while JAK3 is pre-associated uniquely with the IL2RG chain. Extending this model to IL7 suggests a similar series of events: IL7R constitutively associated with JAK1 binds IL7, the resulting trimer recruits IL2RG:JAK3, bringing JAK1 and JAK3 into proximity. The association of both chains of the IL7 receptor orients the cytoplasmic domains of the receptor chains so that their associated kinases (Janus and phosphatidylinositol 3-kinases) can phosphorylate sequence elements on the cytoplasmic domains (Jiang et al. 2005). JAKs have low intrinsic enzymatic activity, but after mutual phosphorylation acquire much higher activity, leading to phosphorylation of the critical Y449 site on IL7R. This site binds STAT5 and possibly other signaling adapters, they in turn become phosphorylated by JAK1 and/or JAK3. Phosphorylated STATs translocate to the nucleus and trigger the transcriptional events of their target genes.
The role of the PI3K/AKT pathway in IL7 signaling is controversial. It is a potential T-cell survival pathway because in many cell types PI3K signaling regulates diverse cellular functions such as cell cycle progression, transcription, and metabolism. The ERK/MAPK pathway does not appear to be involved in IL7 signaling (Crawley et al. 1996).
It is not clear how IL7 influences cell proliferation. In the absence of a proliferative signal such as IL7 or IL3, dependent lymphocytes arrest in the G0/G1 phase of the cell cycle. To exit this phase, cells typically activate specific G1 Cyclin-dependent kinases/cyclins and down regulate cell cycle inhibitors such as Cyclin-dependent kinase inhibitor 1B (Cdkn1b or p27kip1). There is indirect evidence suggesting a possible role for IL7 stimulated activation of PI3K/AKT signaling, obtained from transformed cell lines and thymocytes, but not confirmed by observations using primary T-cells (Kittipatarin & Khaled, 2007). IL7 withdrawal results in G1/S cell cycle arrest and is correlated with loss of cdk2 activity (Geiselhart et al. 2001), both events which are known to be regulated by the dephosphorylating activity of Cdc25A. Expression of a p38 MAPK-resistant Cdc25A mutant in an IL-7-dependent T-cell line as well as in peripheral, primary T-cells was sufficient to sustain cell survival and promote cell cycling for several days in the absence of IL7 (Khaled et al. 2005). Cdkn1b is a member of the CIP/KIP family of cyclin-dependent cell cycle inhibitors (CKIs) that negatively regulates the G1/S transition. In IL7 dependent T-cells, the expression of Cdkn1b was sufficient to cause G1 arrest in the presence of IL7. Withdrawal of IL7 induced the upregulation of Cdkn1b and arrested cells in G1 while siRNA knockout of Cdkn1b enhanced cell cycle progression. However, adoptive transfer of Cdkn1b-deficient lymphocytes into IL7 deficient mice indicated that loss of Cdkn1b could only partially compensate for the IL7 signal needed by T-cells to expand in a lymphopenic environment (Li et al. 2006), so though Cdkn1b may be involved in negative regulation of the cell cycle through an effect on cdk2 activity, its absence is not sufficient to fully induce cell cycling under lymphopenic conditions.
PMID: 7489741, 8921960, 16492801, 10899029, 17023582, 15928203, 11023514, 7481769, 17768066, 11207251, 16628013, 10367898, 17325202, 15226449, 19299724, 15996891, 8709637, 9590172

Parent pathway: Signaling by Interleukins

Steps, following the curated links (steps without a link are placed after those that make their inputs):

Step 1: JAK1 binds IL7R
Equation: IL7R [plasma membrane] + JAK1 [cytosol] => IL7R:JAK1 [plasma membrane]
Interleukin-7 receptor (IL7R) has a small juxta-membrane region known as the Box1 motif, which is conserved throughout the type 1 cytokine receptor family (Murakami et al. 1991) and believed to be the site of JAK1 binding (Tanner et al. 1995). Deletion of the Box1 region of IL7R eliminates JAK1 phosphorylation (Jiang et al. 2004). Studies using mutant Interleukin-4/Interleukin-7 chimeric receptors found that loss of Box1 resulted in rapid cell death, while Y449F mutation causes cell cycle arrest that precedes cell death (Jiang et al. 2004). Mice expressing a knock-in mutation (IL7R Y449F) displayed defective homeostatic proliferation of naive CD4 and CD8 T-cells (Osbourne et al. 2007). The Y449 site is thus of particular interest because two critical Interleukin-7 signaling pathways, the JAK/STAT pathway and the phosphatidylinositol 3-kinase (PI3K)/AKT pathway may originate from this site (Pallard et al. 1999).
Where:
  IL7R:JAK1 = complex of IL7R, JAK1
PMID: 7896787, 17325202, 10367898, 15226449, 9287175, 1662392, 15996891
Next: step 2

Step 2: IL7 binds IL7R:JAK1
Equation: IL7 [extracellular region] + IL7R:JAK1 [plasma membrane] => IL7:IL7R:JAK1 [plasma membrane]
Interleukin-7 receptor alpha chain (IL7R) binds interleukin-7 (IL7), forming a stable 1:1 IL7:IL7R complex, with a dissociation constant (Kd) of approximately 200 pM (Goodwin et al. 1990, Park et al. 1990). The full-length Interleukin-7 receptor alpha is a 439-residue single-pass transmembrane glycoprotein consisting of three domains: a 219-residue extracellular domain (ECD), a 25-residue transmembrane domain and a 195-residue cytoplasmic domain. The ECD belongs to the cytokine receptor homology class 1 (CRH1) family, consisting of two fibronectin type III (FNIII) domains with three potential disulfide bonds in the N-terminal FNIII domain and a WSXWS primary sequence motif in the C-terminal domain (Bazan 1990). Recruitment of kinases to the cytoplasmic tail of IL7R is required for signal transduction because the intracellular portion of IL7R does not contain intrinsic tyrosine kinase activity. IL7 interacts directly with the extracellular region of IL7R and this leads to the recruitment of the Cytokine receptor common subunit gamma (IL2RG, Gc) and formation of a receptor complex. IL7 binds glycosylated IL7R 300-fold more tightly than unglycosylated. It is thought that IL7 interacts with both IL7R and IL2RG in the final complex (McElroy et al. 2007).
Where:
  IL7:IL7R:JAK1 = complex of IL7, IL7R:JAK1
PMID: 19141282, 2324686, 2317865
Next: step 5

Step 3: JAK3 binds JAK3 inhibitors
Equation: JAK3 inhibitors + JAK3 => JAK3:JAK3 inhibitors
Location: cytosol
Janus Kinase 3 (JAK3) binds and is inhibited by several small molecule drugs (Clark et al. 2014, Changelian et al. 2003, Flanagan et al. 2010, Dhillon 2017, Chi et al. 2020). The Janus kinases (JAKs) are a family of intracellular tyrosine kinases that play an essential role in the signaling of numerous cytokines that have been implicated in the pathogenesis of inflammatory diseases. Drugs that inhibit these kinases such as baricitinib, tofacitinib, ruxolitinib and tofacitinib are thus plausible candidates for treatment of severe host inflammatory reactions to viral infection (Peterson et al. 2020, Richardson et al. 2020).
Where:
  JAK3 inhibitors = any of LY3009104, ACP-196, INC424, CP-690550, ibrutinib
  LY3009104 = baricitinib [Guide to Pharmacology:7792]
  ACP-196 = acalabrutinib [Guide to Pharmacology:8912]
  INC424 = ruxolitinib [Guide to Pharmacology:5688]
  CP-690550 = tofacitinib [Guide to Pharmacology:5677]
  ibrutinib = ibrutinib [Guide to Pharmacology:6912]
  JAK3:JAK3 inhibitors = complex of JAK3 inhibitors, JAK3
PMID: 24417533, 14593182, 21105711, 29139090, 32278797, 31918398, 32032529

Step 4: IL2RG binds JAK3
Equation: JAK3 [cytosol] + IL2RG [plasma membrane] => IL2RG:JAK3 [plasma membrane]
Inhibitors (-): JAK3:JAK3 inhibitors [cytosol]
Cytokine receptor common gamma subunit (IL2RG, IL-2 receptor gamma chain, Gc) associates with Tyrosine-protein kinase JAK3 (JAK3). The carboxyl-terminal region of IL2RG is important for this association (Miyazaki et al. 1994, Zhu et al. 1998, Russel et al. 2004, Chen et al.1997, Nelson et al.1994) as well as the FERM domain in JAK3 (Zhou et al. 2001).
Where:
  IL2RG:JAK3 = complex of JAK3, IL2RG
PMID: 7973658, 9192665, 7973659, 11741532, 9553136, 7514277
Next: step 5
Leads on, in another pathway, to: IL21:IL21R:JAK1 binds IL2RG:JAK3 (in Interleukin-21 signaling); IL9 binds IL9R:JAK1 and IL2RG:JAK3 (in Interleukin-9 signaling); Interleukin-2: IL2 receptor alpha:beta binds IL2 receptor gamma subunit (in Interleukin-2 signaling); IL15 binds IL2RB:JAK1 and IL2RG:JAK3 (in Interleukin-15 signaling); IL4:IL4R:JAK2 binds IL2RG:JAK3 (in Interleukin-4 and Interleukin-13 signaling); IL15:IL15RA binds IL2RB:JAK1 and IL2RG:JAK3 (in Interleukin-15 signaling)

Step 5: IL7:IL7R:JAK1 binds IL2RG:JAK3
Equation: IL2RG:JAK3 + IL7:IL7R:JAK1 => IL7:IL7R:JAK1:IL2RG:JAK3
Location: plasma membrane
Studies using chemical crosslinking and monoclonal antibodies specific for Cytokine receptor common subunit gamma (IL2RG) demonstrated that it participates in the functional high-affinity interleukin-7 receptor complex (Noguchi et al. 1993, Kondo et al. 1994).
IL2RG interacts with the intermediate 1:1 IL7:IL7R complex, forming the active ternary complex, which binds Interleukin-7 (IL7) with a 3-fold higher affinity (Kd =80 pM).
Where:
  IL7:IL7R:JAK1:IL2RG:JAK3 = complex of IL2RG:JAK3, IL7:IL7R:JAK1
PMID: 8128231, 8266077
Next: step 6

Step 6: JAK3 is phosphorylated after IL7:IL7R binding
Equation: IL7:IL7R:JAK1:IL2RG:JAK3 [plasma membrane] + ATP [cytosol] => IL7:IL7R:JAK1:IL2RG:p-JAK3 [plasma membrane] + ADP [cytosol]
Enzyme or catalyst: IL7:IL7R:JAK1:IL2RG:JAK3 [plasma membrane], transmembrane receptor protein kinase activity (EC 2.7.11)
Interleukin-7 (IL7) signaling is believed to resemble that of other gammaC family receptors, based on detailed studies of the Interleukin-2 receptor. Extending this model to IL7 suggested a series of events that bring Tyrosine-protein kinase JAK1 (JAK1) and Tyrosine-protein kinase JAK3 (JAK3) into proximity within the complex IL7:IL7R:JAK1:IL2RG:JAK3. Cytoplasmic domains of the receptor chains re-orient so that their associated kinases (JAKs and possibly phosphatidylinositol 3-kinases) can phosphorylate sequence elements on the cytoplasmic domains (Jiang et al. 2005). Tyrosine-449 (Y449) in the cytoplasmic domain of Interleukin-7 receptor is required for T-cell development in vivo and for activation of the JAK/STAT5 and PI3K/Akt pathways (Jiang et al. 2004, Pallard et al. 1999).
It has been sugggested that JAK1 phosphorylates IL7R (Jiang et al. 2004) and it is believed that JAK3, associated with IL2RG, phosphorylates the tyrosine residues in the cytoplasmic portion of IL7R that lead to recruitment of STATs (Fry & Mackall 2002). This is consistent with the lack of intrinsic tyrosine kinase activity in IL7R:JAK1 in the absence of IL2RG:JAK3 (Lai et al. 1996).
Where:
  IL7:IL7R:JAK1:IL2RG:p-JAK3 = complex of IL2RG:p-JAK3, IL7:IL7R:JAK1
  IL2RG:p-JAK3 = complex of p-JAK3, IL2RG
  p-JAK3: with phosphorylated residue
PMID: 10367898, 8552611, 15226449, 15996891, 12010786, 7719938, 26974155
Next: step 7

Step 7: IL7R is phosphorylated on Y499
Equation: IL7:IL7R:JAK1:IL2RG:p-JAK3 [plasma membrane] + ATP [cytosol] => IL7:p-Y449-IL7R:JAK1:IL2RG:p-JAK3 [plasma membrane] + ADP [cytosol]
Enzyme or catalyst: IL7:IL7R:JAK1:IL2RG:p-JAK3 [plasma membrane], non-membrane spanning protein tyrosine kinase activity (active unit: JAK1) (EC 2.7.10.2)
Interleukin-7 (IL7) signaling is believed to resemble that of other gammaC family receptors, based on detailed studies of the Interleukin-2 receptor. Extending this model to IL7 suggested a series of events that bring Tyrosine-protein kinase JAK1 (JAK1) and Tyrosine-protein kinase JAK3 (JAK3) into proximity within a complex IL7:IL7R:JAK1:IL2RG:JAK3. Cytoplasmic domains of the receptor chains re-orient so that their associated kinases (JAKs and possibly phosphatidylinositol 3-kinases) can phosphorylate sequence elements on the cytoplasmic domains (Jiang et al. 2005). Tyrosine-449 (Y449) in the cytoplasmic domain of Interleukin-7 receptor is required for T-cell development in vivo and for activation of the JAK/STAT5 and PI3K/Akt pathways (Jiang et al. 2004, Pallard et al. 1999).
It has been sugggested that JAK1 phosphorylates IL7R (Jiang et al. 2004) and it is believed that JAK3, associated with IL2RG, phosphorylates the tyrosine residues in the cytoplasmic portion of IL7R that lead to recruitment of STATs (Fry & Mackall 2002). This is consistent with the lack of intrinsic tyrosine kinase activity in IL7R:JAK1 in the absence of IL2RG:JAK3 (Lai et al. 1996). Phosphorylated Y449 is believed to be the docking site for STAT5 and possibly PI3K, which are then activated by JAKs (Lin et al. 1995, Jiang et al. 2004). T-cells from IL7R Y449F knock-in mice did not activate Signal transducer and activator of transcription A or B (STAT5A, STAT5B) (Osbourne et al. 2007), indicating that IL7 regulates STAT5 activity via this key tyrosine.
Where:
  IL7:p-Y449-IL7R:JAK1:IL2RG:p-JAK3 = complex of IL2RG:p-JAK3, IL7:p-Y449-IL7R:JAK1
  IL7:p-Y449-IL7R:JAK1 = complex of IL7, p-Y449-IL7R:JAK1
  p-Y449-IL7R:JAK1 = complex of p-Y449-IL7R, JAK1
  p-Y449-IL7R: with O4'-phospho-L-tyrosine at 449
PMID: 10367898, 8552611, 17325202, 15226449, 15996891, 12010786, 7719938
Next: step 20, step 8

Step 8: IL7:p-Y449-IL7R:JAK1:IL2RG:p-JAK3 binds STAT5
Equation: IL7:p-Y449-IL7R:JAK1:IL2RG:p-JAK3 [plasma membrane] + STAT5A,STAT5B [cytosol] => IL7:p-Y449-IL7R:JAK1:IL2RG:p-JAK3:STAT5A,STAT5B [plasma membrane]
Signal transducer and activator of transcription 5A/B (STAT5A and/or STAT5B, typically referred to as STAT5) are believed to bind tyrosine-phosphorylated IL7R. Several studies have demonstrated STAT5 phosphorylation following Interleukin‑7 (IL7) ligand‑receptor interaction (Foxwell et al. 1995, van der Plas et al. 1996, Yu et al. 1998, Jufrroy et al. 2010, Landires et al. 2011).
STAT5 is activated in COS7 cells when co‑transfected with JAK3 (Lin et al. 1996), though this does not demonstrate that JAK3 is responsible for STAT5 phosphorylation in vivo (Lin & Leonard, 2000). STAT5 binding is represented here as a black box event as it is inferred to be a prerequisite of IL7-induced STAT5 phosphorylation.
Where:
  STAT5A,STAT5B = any of STAT5A, STAT5B
  IL7:p-Y449-IL7R:JAK1:IL2RG:p-JAK3:STAT5A,STAT5B = complex of IL7:p-Y449-IL7R:JAK1:IL2RG:p-JAK3, STAT5A,STAT5B
PMID: 7489741, 8631883, 8709637, 9715265, 21716071, 10851055, 19864382
Next: step 9

Step 9: IL7:p-Y449-IL7R:JAK1:IL2RG:p-JAK3:STAT5 phosphorylates STAT5
Equation: IL7:p-Y449-IL7R:JAK1:IL2RG:p-JAK3:STAT5A,STAT5B [plasma membrane] + ATP [cytosol] => IL7:p-Y449-IL7R:JAK1:IL2RG:p-JAK3:p-STAT5A,p-STAT5B [plasma membrane] + ADP [cytosol]
Enzyme or catalyst: IL7:p-Y449-IL7R:JAK1:IL2RG:p-JAK3:STAT5A,STAT5B [plasma membrane], protein tyrosine kinase activity (EC 2.7.10.2)
Signal transducer and activator of transcription 5A or 5B (STAT5A and/or STAT5B, typically referred to as STAT5) are phosphorylated after Interleukin‑7 (IL7) ligand‑receptor interaction (Foxwell et al. 1995, van der Plas et al. 1996, Yu et al. 1998, Jufrroy et al. 2010, Landires et al. 2011).
STAT5 is activated in COS7 cells when co‑transfected with JAK3 (Lin et al. 1996), though this does not demonstrate that JAK3 phosphorylates STAT5 proteins in response to IL7 in vivo (Lin & Leonard, 2000). STAT5 phosphorylation is represented here as a black box event because it is not clear which JAK kinase phosphorylates STAT5 in vivo.
Where:
  IL7:p-Y449-IL7R:JAK1:IL2RG:p-JAK3:p-STAT5A,p-STAT5B = complex of IL7:p-Y449-IL7R:JAK1:IL2RG:p-JAK3, p-STAT5A, p-STAT5B
  p-STAT5A, p-STAT5B = any of p-Y694-STAT5A, p-Y699-STAT5B
  p-Y694-STAT5A: with O4'-phospho-L-tyrosine at 694
  p-Y699-STAT5B: with O4'-phospho-L-tyrosine at 699
PMID: 7489741, 8631883, 8709637, 9715265, 21716071, 10851055, 19864382
Next: step 10

Step 10: p-STAT5A, p-STAT5B dissociate from IL7:p-Y449-IL7R:JAK1:IL2RG:p-JAK3:p-STAT5A,p-STAT5B
Equation: IL7:p-Y449-IL7R:JAK1:IL2RG:p-JAK3:p-STAT5A,p-STAT5B [plasma membrane] => IL7:p-Y449-IL7R:JAK1:IL2RG:p-JAK3 [plasma membrane] + p-STAT5A, p-STAT5B [cytosol]
Signal transducer and activator of transcription 5A or 5B (STAT5A and/or STAT5B, typically referred to as STAT5) are phosphorylated after Interleukin‑7 (IL7) ligand‑receptor interaction (Foxwell et al. 1995, van der Plas et al. 1996, Yu et al. 1998, Jufrroy et al. 2010, Landires et al. 2011).
Interleukin-7 (IL7)-activated Signal transducer and activator of transcription 5A or 5B (typically referred to as STAT5) translocates to the nucleus (Landires et al. 2011) and is recruited rapidly to the promoters of IL7-regulated genes (Ye et al. 2001, Stanton & Brodeur 2005).
This is a black box event because dissociation is inferred from the subsequent translocation of STAT5 to the nucleus.
PMID: 7489741, 8709637, 9715265, 21716071, 19864382
Next: step 11

Step 11: p-STAT5 dimerizes
Equation: 2 p-STAT5A, p-STAT5B => 2x(p-STAT5A,p-STAT5B)
Location: cytosol
Phosphorylated STAT5A and STAT5B form homodimers and heterodimers in the cytosol (Gaffen et al. 1996, Rosenthal et al. 1997, also inferred from mouse homologs). Phosphorylation of a critical tyrosine residue in the SH domain (Y694 in STAT5A and Y699 in STAT5B) and intramolecular interactions between hydrophobic residues in the SH domain are required for dimerization (inferred from mouse homologs).
Where:
  2x(p-STAT5A,p-STAT5B) = complex of 2 p-STAT5A, p-STAT5B
PMID: 9398404, 8702919
Follows, from another pathway: Phosphorylated STAT5 is released (in Interleukin-2 signaling); p-STAT5 dissociates from the receptor complex (in Interleukin-3, Interleukin-5 and GM-CSF signaling); p-STAT5 dissociates from EPO:phospho-EPOR:phospho-JAK2:LYN:IRS2 (in Erythropoietin activates STAT5)
Next: step 12

Step 12: STAT5 dimers translocate to the nucleus
Equation: 2x(p-STAT5A,p-STAT5B) [cytosol] => p-STAT5 dimer [nucleoplasm]
Interleukin-7 (IL7)-activated Signal transducer and activator of transcription 5A or 5B (typically referred to as STAT5) is recruited rapidly to the promoters of IL7-regulated genes (Ye et al. 2001, Stanton & Brodeur 2005).
Where:
  p-STAT5 dimer = complex of 2 p-STAT5
  p-STAT5 = any of p-Y694-STAT5A, p-Y699-STAT5B
PMID: 11728342, 15749844
Next: step 13, step 18
Leads on, in another pathway, to: Phosphorylated STAT5 dimer binds the IL4R gene (in Differentiation of naive CD4+ T cells to T helper 2 cells (Th2 cells)); STAT5-dependent PIM1 gene expression downstream of FLT3 ITD and fusion mutants (in STAT5 activation downstream of FLT3 ITD mutants)

Step 13: p-STAT5 dimers bind the BRWD1 gene promoter
Equation: p-STAT5 dimer + BRWD1 gene => p-STAT5 dimer:BRWD1 gene
Location: nucleoplasm
Based on mouse studies Signal transducer and activator of transcription 5A or 5B (STAT5A or STAT5B), activated as a result of interleukin-7 (IL7) signaling, binds to the Bromodomain and WD repeat-containing protein 1 (BRWD1) promoter in pro-B cells (Mandal et al. 2015).
Where:
  p-STAT5 dimer:BRWD1 gene = complex of p-STAT5 dimer, BRWD1 gene
Next: step 14

Step 14: BRWD1 gene expression is repressed by STAT5
Equation: BRWD1 gene => BRWD1
Location: nucleoplasm
Inhibitors (-): p-STAT5 dimer:BRWD1 gene (active unit: p-STAT5 dimer)
Based on a mouse model study of pro-B cells, binding of Signal transducer and activator of transcription 5A and 5B (STAT5A or STAT5B), activated in response to Interleukin-7 (IL7) signaling to the BRWD1 gene promoter, results in the inhibition of Bromodomain and WD repeat-containing protein 1 (BRWD1) transcription. STAT5 binding coincides with the appearance of H3K27me3 marks at the BRWD1 promoter, a marker of repressed chromatin (Mandal et al. 2015). STAT5 is able to recruit the polycomb repressive complex (PRC2) to genes silenced in response to IL7 signaling (Mandal et al. 2011), which may explain the H3K27me3 marks at STAT5-bound BRWD1 promoter.
In pre-B cells, in contrast to pro-B cells, IL7 signaling is downregulated, which induces BRWD1 transcription. BRWD1 enhances the recruitment of the recombinase complex V(D)J recombination-activating protein 1: V(D)J recombination-activating protein 2 (RAG1:RAG2) to the immunoglobulin kappa locus, thus promoting V(D)J recombination - a key event in B lymphopoiesis (Mandal et al. 2015).
PMID: 22037603, 26301565
Next: step 17, step 15

Step 15: BRWD1 binds AcK(9,14,18,79)-p(S10,T11)-histone H3
Equation: AcK(9,14,18,79)-p(S10,T11)-histone H3 + BRWD1 => BRWD1:AcK(9,14,18,79)-p(S10,T11)-histone H3
Location: nucleoplasm
Human Bromodomain and WD repeat-containing protein 1 (BRWD1) binds to histone H3 acetylated at lysine residues K9, K14, K18 and K79 and phosphorylated at serine residue S10 and threonine residue T11 in various combinations in vitro (Filippakopoulos et al. 2012). In mouse, it was confirmed that BRWD1 interacts with histone H3 acetylated at lysine residues K9 and K14, and phosphorylated at serine residue S10 (Mandal et al. 2015). Please note that the listed amino acid residues in mature histone H3 match nascent histone H3 residues K10, K15, K19, K80, S11 and T12, respectively. Amino acid positions in Reactome annotations of modified residues and Reactome systematic names correspond to positions in the nascent protein UniProt sequence.
Where:
  AcK(9,14,18,79)-p(S10,T11)-histone H3 = any of AcK9,14-p-S10-histone H3, AcK14,18,79-p-S10,T11-histone H3, AcK14,18,79-p-S10-histone H3, AcK14,18,79-p-T11-histone H3, AcK14,18-p-S10,T11-histone H3, AcK14,18-p-S10-histone H3, AcK14,18-p-T11-histone H3, AcK9,14,18,79-p-S10,T11-histone H3, AcK9,14,18-p-S10,T11-histone H3
  AcK9,14-p-S10-histone H3 = any of AcK9,14-p-S10-HIST1H3A (H3C1), AcK9,14-p-S10-HIST2H3A (H3C15)
  AcK9,14-p-S10-HIST1H3A (H3C1): with N6-acetyl-L-lysine at 10, N6-acetyl-L-lysine at 15, O-phospho-L-serine at 11
  AcK9,14-p-S10-HIST2H3A (H3C15): with N6-acetyl-L-lysine at 10, N6-acetyl-L-lysine at 15, O-phospho-L-serine at 11
  AcK14,18,79-p-S10,T11-histone H3 = any of AcK14,18,79-p-S10,T11-HIST1H3A (H3C1), AcK14,18,79-p-S10,T11-HIST2H3A (H3C15)
  AcK14,18,79-p-S10,T11-HIST1H3A (H3C1): with N6-acetyl-L-lysine at 15, N6-acetyl-L-lysine at 19, N6-acetyl-L-lysine at 80, O-phospho-L-serine at 11, O-phospho-L-threonine at 12
  AcK14,18,79-p-S10,T11-HIST2H3A (H3C15): with N6-acetyl-L-lysine at 15, N6-acetyl-L-lysine at 19, N6-acetyl-L-lysine at 80, O-phospho-L-serine at 11, O-phospho-L-threonine at 12
  AcK14,18,79-p-S10-histone H3 = any of AcK14,18,79-p-S10-HIST1H3A (H3C1), AcK14,18,79-p-S10-HIST2H3A (H3C15)
  AcK14,18,79-p-S10-HIST1H3A (H3C1): with N6-acetyl-L-lysine at 15, N6-acetyl-L-lysine at 19, N6-acetyl-L-lysine at 80, O-phospho-L-serine at 11
  AcK14,18,79-p-S10-HIST2H3A (H3C15): with N6-acetyl-L-lysine at 15, N6-acetyl-L-lysine at 19, N6-acetyl-L-lysine at 80, O-phospho-L-serine at 11
  AcK14,18,79-p-T11-histone H3 = any of AcK14,18,79-p-T11-HIST1H3A (H3C1), AcK14,18,79-p-T11-HIST2H3A (H3C15)
  AcK14,18,79-p-T11-HIST1H3A (H3C1): with N6-acetyl-L-lysine at 15, N6-acetyl-L-lysine at 19, N6-acetyl-L-lysine at 80, O-phospho-L-threonine at 12
  AcK14,18,79-p-T11-HIST2H3A (H3C15): with N6-acetyl-L-lysine at 15, N6-acetyl-L-lysine at 19, N6-acetyl-L-lysine at 80, O-phospho-L-threonine at 12
  AcK14,18-p-S10,T11-histone H3 = any of AcK14,18-p-S10,T11-HIST1H3A (H3C1), AcK14,18-p-S10,T11-HIST2H3A (H3C15)
  AcK14,18-p-S10,T11-HIST1H3A (H3C1): with N6-acetyl-L-lysine at 15, N6-acetyl-L-lysine at 19, O-phospho-L-serine at 11, O-phospho-L-threonine at 12
  AcK14,18-p-S10,T11-HIST2H3A (H3C15): with N6-acetyl-L-lysine at 15, N6-acetyl-L-lysine at 19, O-phospho-L-serine at 11, O-phospho-L-threonine at 12
  AcK14,18-p-S10-histone H3 = any of AcK14,18-p-S10-HIST1H3A (H3C1), AcK14,18-p-S10-HIST2H3A (H3C15)
  AcK14,18-p-S10-HIST1H3A (H3C1): with N6-acetyl-L-lysine at 15, N6-acetyl-L-lysine at 19, O-phospho-L-serine at 11
  AcK14,18-p-S10-HIST2H3A (H3C15): with N6-acetyl-L-lysine at 15, N6-acetyl-L-lysine at 19, O-phospho-L-serine at 11
  AcK14,18-p-T11-histone H3 = any of AcK14,18-p-T11-HIST1H3A (H3C1), AcK14,18-p-T11-HIST2H3A (H3C15)
  AcK14,18-p-T11-HIST1H3A (H3C1): with N6-acetyl-L-lysine at 15, N6-acetyl-L-lysine at 19, O-phospho-L-threonine at 12
  AcK14,18-p-T11-HIST2H3A (H3C15): with N6-acetyl-L-lysine at 15, N6-acetyl-L-lysine at 19, O-phospho-L-threonine at 12
  AcK9,14,18,79-p-S10,T11-histone H3 = any of AcK9,14,18,79-p-S10,T11-HIST1H3A (H3C1), AcK9,14,18,79-p-S10,T11-HIST2H3A (H3C15)
  AcK9,14,18,79-p-S10,T11-HIST1H3A (H3C1): with N6-acetyl-L-lysine at 10, N6-acetyl-L-lysine at 15, N6-acetyl-L-lysine at 19, N6-acetyl-L-lysine at 80, O-phospho-L-serine at 11, O-phospho-L-threonine at 12
  AcK9,14,18,79-p-S10,T11-HIST2H3A (H3C15): with N6-acetyl-L-lysine at 10, N6-acetyl-L-lysine at 15, N6-acetyl-L-lysine at 19, N6-acetyl-L-lysine at 80, O-phospho-L-serine at 11, O-phospho-L-threonine at 12
  AcK9,14,18-p-S10,T11-histone H3 = any of AcK9,14,18-p-S10,T11-HIST1H3A (H3C1), AcK9,14,18-p-S10,T11-HIST2H3A (H3C15)
  AcK9,14,18-p-S10,T11-HIST1H3A (H3C1): with N6-acetyl-L-lysine at 10, N6-acetyl-L-lysine at 15, N6-acetyl-L-lysine at 19, O-phospho-L-serine at 11, O-phospho-L-threonine at 12
  AcK9,14,18-p-S10,T11-HIST2H3A (H3C15): with N6-acetyl-L-lysine at 10, N6-acetyl-L-lysine at 15, N6-acetyl-L-lysine at 19, O-phospho-L-serine at 11, O-phospho-L-threonine at 12
  BRWD1:AcK(9,14,18,79)-p(S10,T11)-histone H3 = complex of AcK(9,14,18,79)-p(S10,T11)-histone H3, BRWD1
PMID: 22464331, 26301565
Next: step 16

Step 16: RAG1:RAG2 recombinase binds immunoglobulin kappa locus in a BRWD1-dependent manner
Equation: RAG1:RAG2 recombinase + Immunoglobulin kappa locus => RAG1:RAG2 recombinase:Immunoglobulin kappa locus
Location: nucleoplasm
Activated by: BRWD1:AcK9,14-pS10-histone H3
Based on studies in mice, Bromodomain and WD repeat-containing protein 1 (BRWD1) is recruited to the Immunoglobulin kappa (IgK) locus through interaction with histone H3 acetylated at lysine residues K9 and K14 and phosphorylated at serine residue S10. ERK is implicated in histone H3 serine S10 phosphorylation at the IGK locus. BRWD1 enhances the recruitment of the RAG1:RAG2 recombinase complex to the IgK locus and positions it at recombination signal sequences within the IgK locus by proper positioning of the nucleosomes, in order for the V(D)J recombination to occur (Mandal et al. 2015). Please note that the listed amino acid residues in mature histone H3 match nascent histone H3 residues K10, K15 and S11, respectively. Amino acid positions in Reactome annotations of modified residues and Reactome systematic names correspond to positions in the nascent protein UniProt sequence.
Where:
  RAG1:RAG2 recombinase = complex of RAG2, RAG1
  RAG1:RAG2 recombinase:Immunoglobulin kappa locus = complex of RAG1:RAG2 recombinase, Immunoglobulin kappa locus
  BRWD1:AcK9,14-pS10-histone H3 = complex of BRWD1, AcK9,14-p-S10-histone H3
PMID: 26301565

Step 17: BRWD1 binds SMARCA4
Equation: SMARCA4 + BRWD1 => WDR9:BRG1
Location: nucleoplasm
BRWD1 (WDR9) is a nuclear protein with eight WD repeats at the N-terminus and 2 centrally located bromodomains. BRWD1 is thought to be involved in chromatin remodelling and transcriptional regulation. BRWD1 binds to Transcription activator BRG1 (SMARCA4 or BRG1), a component of the SWI/SNF complex(Huang et al. 2003). Similar to BRWD1 (Mandal et al. 2015), SMARCA4 is also implicated in B-cell development (Choi et al. 2012, Bossen et al. 2015).
Where:
  WDR9:BRG1 = complex of SMARCA4, BRWD1
PMID: 25985234, 12889071, 26301565, 22427636

Step 18: p-STAT5 binds CISH, SOCS1 and SOCS2 gene
Equation: CISH gene, SOCS1 gene, SOCS2 gene + p-STAT5 dimer => CISH gene, SOCS1 gene, SOCS2 gene:p-STAT5 dimer
Location: nucleoplasm
Interleukin-7 (IL7) up-regulates Cytokine-inducible SH2-containing protein (CISH), Suppressor of cytokine signaling 1(SOCS1), Suppressor of cytokine signaling 2(SOCS2) and Suppressor of cytokine signaling 3 (SOCS3) mRNA transcripts in primary human CD8 T cells. IL7 induces CISH and SOCS1-3 transcripts via the JAK/STAT5 signaling pathway (Ghazawi et al. 2016).
Signal transducer and activator of transcription 5A (STAT5A) and Signal transducer and activator of transcription 5B (STAT5B) dimers bind to similar core gamma-interferon activated sequence (GAS) motifs (Soldaini et al., 2000). STAT5 also form homo- and hetero-tetramers with distinct or expanded DNA-binding properties. This is a black box event because apart of the mentioned here genes could be another subset of genes up or downregulated by STAT5. Genes that are regulated by STAT5 include Interleukin-2 receptor alpha (IL2RA) (John et al. 1996), TNFSF11 (RANKL), Connexin-26 (GJB2) and Cyclin D1 (Hennighausen & Robinson, 2005). A comprehensive listing of hepatic STAT5B regulated genes is available from microarray/STAT5B knockout mice (Clodfelter et al. 2006), and similarly for STAT5-dependent genes regulated by the GH receptor (Rowland et al. 2005, Barclay et al. 2011).
Where:
  CISH gene, SOCS1 gene, SOCS2 gene = any of CISH gene, SOCS1 gene, SOCS2 gene
  CISH gene, SOCS1 gene, SOCS2 gene:p-STAT5 dimer = complex of p-STAT5 dimer, CISH gene, SOCS1 gene, SOCS2 gene
PMID: 16231422, 16469768, 15601831, 8896456, 21084450, 10594041, 27423467
Next: step 19

Step 19: Expression of STAT5 upregulated genes
Equation: CISH gene, SOCS1 gene, SOCS2 gene [nucleoplasm] => CISH,SOCS1,SOCS2 [cytosol]
Activated by: CISH gene, SOCS1 gene, SOCS2 gene:p-STAT5 dimer [nucleoplasm] (active unit: p-STAT5 dimer)
Interleukin-7 (IL7) stimulation upregulates expression of the transcripts and proteins encoding Cytokine-inducible SH2-containing protein (CISH), Suppressor of cytokine signaling 1 (SOCS1) and Suppressor of cytokine signaling 2 (SOCS2) in CD8+ T cells (Ghazawi et al. 2016).
This is a black-box event since details of the mechanism of transcription and translation are omitted.
Where:
  CISH,SOCS1,SOCS2 = any of CISH, SOCS1, SOCS2
PMID: 27423467

Step 20: p85 binds p(Y449)-IL7RA
Equation: IL7:p-Y449-IL7R:JAK1:IL2RG:p-JAK3 [plasma membrane] + PI3K regulatory subunits [cytosol] => IL7:p-Y449-IL7R:JAK1:p-FYN:IL2RG:JAK3:PI3K-regulatory subunits [plasma membrane]
Inferred from mouse:
The p85 subunit of PI3-kinase (PI3K) binds to phosphorylated Tyrosine-449 (Y449) on IL7R.
Y449F substitution inhibits PI3K-dependent proliferation of IL7-stimulated murine B-lineage cells (Venkitaraman & Cowling 1994). Stimulation of human lymphocyte precursor cells with IL7 induced tyrosine phosphorylation of the p85 subunit of PI3K and activation of PI3K kinase activity (Dadi et al. 1994). It is thought that, depending on species differences and stage of lymphocyte development, IL7 induced PI3K pathway can promote signals that are important for survival and proliferation of both T cells and B cells. Activation of PI3K leads to the generation of membrane associated PIP3 and membrane recruitment of AKT/PKB, the key downstream target of PI3K. AKT mediates phosphorylation of downstream substrates involved in regulation of cell survival and proliferation. IL7 induced activation of PI3K/AKT in human thymocytes has been reported (Pallard et al. 1999; Johnson et al. 2008). In mouse thymocytes IL7 stimulation resulted in the inactivation of BAD by serine phosphorylation; the PI3K/AKT pathway has been implicated in BAD phosphorylation. These results suggest that IL7 signaling via AKT inactivates the pro-apoptotic protein BAD promoting T cell survival (Li et al. 2004).
Rochman et al. (2009) suggested that IL7 promotes lymphocyte survival by activating the pro-survival PI3K/AKT signaling pathway and by increasing the expression of survival factors such as BCL2 and myeloid cell leukemia sequence 1 (MCL-1) while inhibiting the expression of pro-apoptotic factors BAX and BAD.
Interleukin-7 induced PI3K-dependent phosphorylation of AKT1 (Akt1 or PKB) and its downstream targets GSK-3, FOXO1, and FOXO3a (Barata et al.2004).
Where:
  PI3K regulatory subunits = any of PIK3R1, PIK3R2, PIK3R3
  IL7:p-Y449-IL7R:JAK1:p-FYN:IL2RG:JAK3:PI3K-regulatory subunits = complex of IL7:p-Y449-IL7R:JAK1:IL2RG:p-JAK3, PI3K regulatory subunits
PMID: 19543225, 15353558, 7522165, 10367898, 18523275, 7520779, 15123689
Next: step 21

Step 21: IRS1/IRS2 binds IL7R complex
Equation: IRS1,2 [cytosol] + IL7:p-Y449-IL7R:JAK1:p-FYN:IL2RG:JAK3:PI3K-regulatory subunits [plasma membrane] => IL7:p-Y449-IL7R:JAK1:IL2RG:JAK3:PI3K-regulatory subunits:IRS1,IRS2 [plasma membrane]
Insulin receptor substrate 1 and 2 (IRS1, IRS2) bind to activated Interleukin-7 receptor complex . Interleukin-7 (IL7) stimulation of human thymocytes results in the rapid tyrosine phosphorylation of IRS1 and IRS2.
This is a black box event because the kinase responsible for IRS phosphorylation is unclear.
Where:
  IRS1,2 = any of IRS2, IRS1(1-1242)
  IL7:p-Y449-IL7R:JAK1:IL2RG:JAK3:PI3K-regulatory subunits:IRS1,IRS2 = complex of IRS1,2, IL7:p-Y449-IL7R:JAK1:p-FYN:IL2RG:JAK3:PI3K-regulatory subunits
PMID: 9233603

Step 22: TSLP binds CRLF2:IL7R
Equation: TSLP [extracellular region] + CRLF2:IL7R [plasma membrane] => IL7R:TSLP:CRLF2 [plasma membrane]
The functional receptor for human Thymic stromal lymphopoietin (TSLP) consists of two subunits, Cytokine receptor-like factor 2 (TSLPR) and Interleukin-7 receptor subunit alpha (IL7R) (Reche et al.2001).
This is a black box event since it is not clear whether this binding event occurs in association with other IL7 receptor complexes or independently.
Where:
  CRLF2:IL7R = complex of IL7R, CRLF2
  IL7R:TSLP:CRLF2 = complex of TSLP, CRLF2:IL7R
PMID: 11418668
Next: step 23

Step 23: STAT3 binds TSLP:IL7R:CRLF2
Equation: STAT3 [cytosol] + IL7R:TSLP:CRLF2 [plasma membrane] => IL7R:TSLP:CRLF2:STAT3 [plasma membrane]
Inferred from mouse:
The receptor for Thymic stromal lymphopoietin (TSLP) consists of Cytokine receptor-like factor 2 (CRLF2, TSLPR) and Interleukin-7 receptor subunit alpha (IL7R). Ba/F3cells expressing human IL7R or human TSLPR, or both stimulated with TSLP induce phosphorylation of Signal transducer and activator of transcription 3 (STAT3) and Signal transducer and activator of transcription 5A or B (STAT5A, STAT5B or STAT5), only in cells expressing both receptors (Reche et al.2001).
This is a black box event since there is no experimental details confirming binding of STAT3 and STAT5 to the receptor complex.
Where:
  IL7R:TSLP:CRLF2:STAT3 = complex of STAT3, IL7R:TSLP:CRLF2
PMID: 11418668
Next: step 24

Step 24: TSLP:IL7R:CRLF2 phosphorylates STAT3
Equation: ATP [cytosol] + IL7R:TSLP:CRLF2:STAT3 [plasma membrane] => ADP [cytosol] + IL7R:TSLP:CRLF2:p-STAT3 [plasma membrane]
Enzyme or catalyst: IL7R:TSLP:CRLF2:STAT3 [plasma membrane], transmembrane receptor protein kinase activity (EC 2.7.11)
Inferred from mouse:
Following binding of TSLP to Cytokine receptor-like factor 2 (CRLF2, TSLPR) and Interleukin-7 receptor subunit alpha (IL7R), Signal transducer and activator of transcription 5A and 5B (STAT5A and STAT5B) and Signal transducer and activator of transcription 3 (STAT3) were phosphorylated in various Ba/F3 cell populations (Reche et al. 2001).
This is a black box event since the kinase responsible for STAT phosphorylation is unknown.
Where:
  IL7R:TSLP:CRLF2:p-STAT3 = complex of p-STAT3, IL7R:TSLP:CRLF2
  p-STAT3: with phosphorylated residue
PMID: 11418668
Next: step 25

Step 25: p-STAT3 dissociates from TSLP:IL7R:CRLF2:p-STAT3 complex
Equation: IL7R:TSLP:CRLF2:p-STAT3 [plasma membrane] => p-STAT3 [cytosol] + IL7R:TSLP:CRLF2 [plasma membrane]
Inferred from mouse:
Signal transducer and activator of transcription 5A, 5B (STAT5A and STAT5B) and Signal transducer and activator of transcription 3 (STAT3) are phosphorylated upon addition of human Thymic stromal lymphopoietin (TSLP) when both Cytokine receptor-like factor 2 (CRLF2) and Interleukin-7 Receptor (IL7R) are present (Reche et al. 2001). Subsequently the phosphorylated STATs dissociate.
This is black box event since as not been demonstrated experimentally.
PMID: 11418668

Step 26: IL7 binds HGF(495-728) to form PPBSF
Equation: HGF(495-728) + IL7 => PPBSF
Location: extracellular region
The pre-pro-B cell growth-stimulating factor (PPBSF) is a self-assembling complex of Interleukin-7 (IL7 or IL-7) and a variant beta-chain of hepatocyte growth factor (HGFbeta) (Lai & Goldschneider 2001). This 55 kDa heterodimer, unlike monomeric IL7, selectively stimulates proliferation and differentiation of pre-pro-B cells in a long-term bone marrow culture system and up-regulates Interleukin-7 receptor alpha chain (IL7R) expression on pre-pro-B cell surface. It has been postulated that PPBSF is the active form of IL7 that normally induces IL7R-low pre-pro-B cells to proliferate and differentiate into IL7R-high pro-B cells, which then proliferate and differentiate into pre-B-cells on stimulation with monomeric IL7 (Wei et al. 2002).
Where:
  PPBSF = complex of HGF(495-728), IL7
PMID: 12184921, 11564764

Genes (25): BRWD1, CISH, CRLF2, H3C1, H3C15, HGF, IL2RG, IL7, IL7R, IRS1, IRS2, JAK1, JAK3, PIK3R1, PIK3R2, PIK3R3, RAG1, RAG2, SMARCA4, SOCS1, SOCS2, STAT3, STAT5A, STAT5B, TSLP